Complex: TIM9-TIM10 mitochondrial intermembrane space protein transporter complex
Organism: Homo sapiens
Complex Portal accession: CPX-6125
Also called: Tim9-Tim10 complex
Assembly: Heterohexamer.

Facilitates transport of hydrophobic precursors of a distinct subgroup of inner membrane proteins through the aqueous intermembrane space as they exit the TOM40 channel complex (CPX-6121) in the outer membrane. Functions as a chaperone to maintain the hydrophobic membrane proteins in an import competent state and escort substrates to the TIM22 insertion complex (CPX-6124), which mediates protein insertion into the membrane.

Properties: Forms a ring-like organization in which alternating TIMM9 and TIMM10 subunits are arranged like the blades of a propeller topology in which helical alpha-propeller blades radiate from a narrow central pore lined with polar residues.

Gene Ontology: mitochondrial intermembrane space protein transporter complex (GO:0042719); protein import into mitochondrial inner membrane (GO:0045039); mitochondrial intermembrane space (GO:0005758); protein transporter activity (GO:0140318); Tim9-Tim10 complex (GO:7770105)

Components:
1. TIMM10 (Mitochondrial import inner membrane translocase subunit Tim10, UniProt P62072), 3 copies
2. TIMM9 (Mitochondrial import inner membrane translocase subunit Tim9, UniProt Q9Y5J7), 3 copies

PDB structures: 2bsk
Evidence: physical interaction evidence used in manual assertion (ECO:0000353); intact:EBI-20911696
References: PMID 16387659